Regulon: glmS regulon
Organism: Clostridium botulinum A str. ATCC 3502
Source: RegPrecise 3
Regulator type: RNA regulatory element
Size: 1 genes in 1 operons
Method: comparative genomics reconstruction; positions are relative to the first gene's start codon
Biological process: Amino sugar metabolism
Effector: Glucosamine-6-phosphate
Regulator family: RF00234
Regulog: glmS - Clostridiaceae

Regulated operons:
- glmS. Element: GAAACTCAGATTAGC... at -224 (score 58.5). Genes: glmS (CBO3410): Glucosamine--fructose-6-phosphate aminotransferase [isomerizing] (EC 2.6.1.16).
